A KEGG ortholog group

[Reactions catalysed]
1'-Hydroxy-gamma-carotene <=> 1'-Hydroxytorulene (R07517)
1-Hydroxy-1,2-dihydrolycopene + Acceptor <=> 3,4-Dehydrorhodopin + Reduced acceptor (R07520)
Rhodovibrin <=> Hydroxyspirilloxanthin (R07523)
Chloroxanthin <=> Demethylspheroidene (R07534)

[Pathways]
Carotenoid biosynthesis (map00906)
Metabolic pathways (map01100)
Biosynthesis of secondary metabolites (map01110)

[Modules]
Spirilloxanthin biosynthesis, bacteria, lycopene => spirilloxanthin (M01039)

[Functional classification]
Enzymes > 1. Oxidoreductases > 1.3  Acting on the CH-CH group of donors > 1.3.99  With unknown physiological acceptors > 1.3.99.27  this ortholog

This ortholog is 1-hydroxycarotenoid 3,4-desaturase.
KEGG ortholog K09845
Symbol: crtD
EC: 1.3.99.27

[Cross-references]
COG: COG1233

[References]
Steiger S et al. Substrate specificity of the expressed carotenoid 3,4-desaturase from Rubrivivax gelatinosus reveals the detailed reaction sequence to spheroidene and spirilloxanthin. Biochem J 349:635-40 (2000) doi:10.1042/bj3490635
Albrecht M et al. Purification and biochemical characterization of a hydroxyneurosporene desaturase involved in the biosynthetic pathway of the carotenoid spheroidene in Rhodobacter sphaeroides. J Bacteriol 179:7462-7 (1997) PMID:9393712
